Pathway figure: Ingenuity pathway analysis
Paper: Increased rate of sporadic and recurrent rare genic copy number variants in Parkinson's disease among Ashkenazi Jews. Xinmin Liu, et al. Mol Genet Genomic Med. 2013 Sep;1(3):142-154. PMC3782064, F2
Automatic matches of the figure's words to Homo sapiens gene names (unchecked): TRAF3, TNFRSF19, WNT3, TRMT2A, ACACA, CEBPG, PGAM1, GLDC, HSF1, NHS, TYMS, SREK1, MICA, CEBPA, HNRNPC, AATF, RCOR1, ZGPAT, FOXA2, CCNK, NEK9, EXOSC1, PTPRC, TSC22D4, TUBB4B, HNF1B, SACS, DLST, FBXW7, ATXN3, NSF, PILRB, CD99, STAG1, PILRA, COLEC12, ZNHIT3

Caption: Ingenuity pathway analysis. Interaction of all genes included in all PD specific CNVs with known PD genes.
